# gibberellin 3beta-hydroxylase (3-hydroxy-3-methylglutaryl-CoA transporter, ?, UniProt Z0Z000)

Organism: not recorded

## Function
3-hydroxy-3-methylglutaryl-CoA transporter is a predicted transporter localized to the mitochondria inner membrane that is theorized to import 3-hydroxy-3-methylglutaryl-CoA into the mitochondrial matrix from the cytosol.

## Reactions catalysed
Gibberellin A12 + Oxygen + Oxoglutaric acid => gibberellin A14 + Carbon dioxide + Succinic acid